Irak1 (interleukin-1 receptor-associated kinase 1)
Mus musculus, PhosphoSitePlus kinase-substrate dataset

Notation: residue and position, then seven residues on each side, with modifiable residues in lower case

Substrates (3):
- Stat3 (signal transducer and activator of transcription 3): S727 NtIDLPMsPRTLDSL (in vivo)
- Usp20 (ubiquitin specific peptidase 20): S334 RMKDRKFsWGQQRTN (in vivo and in vitro, human kinase)
- Irak1bp1 (interleukin-1 receptor-associated kinase 1 binding protein 1): S234 TVQQKIKsAtIHAAs in SIMPL (in vitro); S63 GAAEVsAsPDRALVT in SIMPL (in vitro); T236 QQKIKsAtIHAAsKV in SIMPL (in vitro); T246 AAsKVFItFEVKGKE in SIMPL (in vitro); S61 VsGAAEVsAsPDRAL in SIMPL (in vitro); S55 GAREVHVsGAAEVsA in SIMPL (in vitro); S241 sAtIHAAsKVFItFE in SIMPL (in vitro)
